methylmercuric chloride (part 1 of 4)
Rattus norvegicus, Comparative Toxicogenomics Database, MeSH C004925

Methylmercuric chloride results in increased expression of mRNA:
- A2m, Adamts4, Akr1c8, Alkal2, Arid5a, Atf3, Batf3, Bcl3, C3, C3ar1, C4a, C4b, Camp, Ccl11, Ccl12, Ccl7, Cd14, Cd3g, Cd68, Cebpd, Chi3l1, Clcf1, Cldn14, Clec4a3, Col16a1, Col7a1, Crlf1, Cxcl10, Cxcl13, Cxcl14, Cybb, Cyth4, Defa31, Defa5, Dmbt1, Egr2, Emp1, Fcer1g, Fcgr2b, Fcgr3a, Fcnb, Fgf2, Fos, Gas7, Gbp2, Gbp5, Gfap, Glipr1, Gp6, Gpr171, Gpr84, H19, Icam1, Ifitm3, Ifitm3-ps2, Igsf10, Igsf7, Igtp, Il1b, Il1rn, Inmt, Junb, Lsp1, Lst1, Ly6i, Lyz2, Maff, Mmp19, Ms4a6a, Mt1a, Mt2, Myo1g, Napsa, Np4, Phf11b, Plac8, Pram1, Ptpn7, Rac2, Ratnp-3b, Rgs16, Ripk3, Runx2, S100a8, S100a9, Sbsn, Scube1, Selp, Siglec1, Slamf9, Slco2a1, Slpi, Slpi-ps2, Socs3, Thbs2, Timp1, Tlr12, Ucn2, Upp1 (PMID 31378766)
- Aldh9a1, Sh2b2, Arrb2, C2cd5, Cdc25b, Cdh1, Ddhd1, Fbln2, Fbrs, Fcsk, Fhl1, Filip1l, Heca, Hspb1, Hspb6, Id3, Ikbkb, Il10rb, Il4r, Kidins220, Mapk15, Mutyh, Oxsr1, Pgr, Ptgfrn, Qars1, Rab3ip, Rhebl1, Rnf166, Sharpin, Slc17a5, Slc8b1, Snx3, Sqstm1, Stim1, Tbc1d8b, Tnfrsf19, Tnks2, Tpra1, Usp11 (PMID 20864626)
- Bdnf, Clec3b, Ift74, Mir3593, RPL37AP1, Ttr, Ugt1a7c (PMID 35527009)
- Abcc2, Abcc4, Abcg2, Havcr1, Lcn2, Slc22a6 (PMID 28536007)
- Bax, Casp3, Gclm, Gpx1, Slc1a1, Slc7a11 (PMID 32061141)
- Hdac4, Jund, Rest, Sp4 (PMID 29522201)
- Mmp9, Myc, Rb1, Vegfa (PMID 28526320)
- Gclc, Hmox1, Nfe2l2 (PMID 27298056)
- Itpr1, Mcu, Ryr2 (PMID 35678294)
- Grin2c (PMID 19409459)
- Nes (PMID 19651682)
- Nqo1 (PMID 28736149)
- Tgfb1 (PMID 34062221)

Methylmercuric chloride results in decreased expression of mRNA:
- Adarb1, Ankrd37, Atpaf1, Ccdc174, Ccz1, Coch, Csnk2a2, Cyp7b1, Dcaf11, Ddx31, Dtx4, Ebpl, Eci1, Ell, Emc6, Endod1, Ces1c, Esyt2, Fastkd3, Fdx1, Gdf10, Gosr1, Grpr, Grwd1, Hacd1, Ino80c, Kctd14, Lysmd2, Marchf11, Mogat1, Mrm3, Mrpl19, Mthfd2l, Mtrr, Nrf1, Pde11a, Pde5a, Pdhx, Pitx2, Prmt3, Prorsd1, Pwp2, Qrsl1, Rabgef1, Rabl3, Rbm12, Rims2, Rpia, Rwdd2b, Slc25a37, Slc30a7, Stard4, Taf1d, Tbrg4, Tlcd1, Tmed5, Tmem69, Tyms, Tyw5, Ubiad1, Utp18, Wdr43, Xkr5, Zfp276, ZFP553, Zfp819 (PMID 20864626)
- Cplx2, Ddn, Exoc8, Lin7a, Nrgn, Stx1a (PMID 30890323)
- Gabrd, Grin1, Nefh, Nefl, Sox10 (PMID 19651682)
- Cldn5, Ocln, Tjp1 (PMID 34062221)
- Aqp3, Aqp4 (PMID 25854323)
- Dnmt1, Dnmt3b (PMID 19636072)
- Grin2a, Grin2b (PMID 19409459)
- Mt1a, Slco1a1 (PMID 28536007)
- Slc1a2, Slc1a3 (PMID 22966415)
- Atp2b3 (PMID 31378766)
- Bcl2 (PMID 32061141)
- Bdnf (PMID 29522201)
- Chchd2l3 (PMID 35527009)
- Fyn (PMID 28736149)

Methylmercuric chloride affects the expression of mRNA:
- Abr, Agrn, Aspm, Cdx2, Celsr1, Chd7, Chek2, Crebbp, Cxcl12, Cyp26a1, Ddr1, Dll1, Dll3, Dpysl4, Dync2h1, Etv4, Fabp7, Fez1, Fgf18, Fgf8, Fn1, Gadd45a, Hes1, Hes3, Hpgd, Igf1r, Irs2, Kif5c, Lrp4, Mapk1, Mbnl3, Nes, Nkx6-1, Nkx6-2, Notch1, Pcdh8, Pik3r1, Rerg, Robo2, Robo3, S1pr5, Smarca4, Tp63, Vwf, Xirp1 (PMID 20864626)
- Jun (PMID 15515958)

Methylmercuric chloride results in decreased expression of protein:
- Ager, Bcl2, Bcl2l1, Mbp (PMID 28821999)
- Epo, Hif1a, Slc2a1, Vegfa (PMID 31850806)
- Gclc, Gpx1, Slc1a1, Slc7a11 (PMID 32061141)
- Aqp3, Aqp4, Aqp7 (PMID 25854323)
- Ccnd1, Ccnd3, Ccne1 (PMID 17760861)
- Cdc42, Rac1, Rhoa (PMID 22223485)
- Ctnnb1, Fn1, Vim (PMID 28526320)
- Sod1, Sod2, Sod3 (PMID 29258870)
- Cat, Il10 (PMID 34062221)
- Grin1, Grin2a (PMID 22223486)
- Bdnf (PMID 29522201)
- Gdnf (PMID 30890323)
- Mapt (PMID 20869980)
- Slc7a5 (PMID 38692911)
- Sp1 (PMID 28736149)

Methylmercuric chloride results in increased expression of protein:
- Ccl20, Ccl5, Cdh1, Cxcl10, Cxcl2, Il17a, Il6, Mmp9, Spp1, Timp1, Tnf, Vegfa (PMID 28526320)
- Aifm1, Itpr1, Mcu, Ryr2 (PMID 35678294)
- Hdac4, Jund, Rest, Sp4 (PMID 29522201)
- Bad, Bax, Gfap (PMID 28821999)
- Casp3, Gclm (PMID 32061141)
- Gclc, Hmox1 (PMID 27298056)
- Abcc2 (PMID 38692911)
- Fos (PMID 16673821)
- Hspa1a (PMID 36813253)
- Ifng (PMID 34062221)
- Il1b (PMID 31918252)
- Nfe2l2 (PMID 20421342)
- Prkaca (PMID 29258870)
- S100b (PMID 21783483)

Methylmercuric chloride results in increased phosphorylation of protein:
- Creb1, Mapk1, Mapk3 (PMID 32061141)
- Akt1, Gsk3b (PMID 28736149)
- Mapk8 (PMID 36813253)
- Mapt (PMID 28821999)
- Raf1 (PMID 29258870)

Methylmercuric chloride results in decreased phosphorylation of protein:
- Mapk1, Mapk3, Mtor, Nefh, Nefm (PMID 28821999)
- Gsk3b (PMID 29258870)

Methylmercuric chloride results in decreased activity of protein:
- Ache (PMID 28027877)
- Cat (PMID 19468715)
- Glul (PMID 22223486)
- Gss (PMID 32061141)
- Txnrd1 (PMID 20810785)

Methylmercuric chloride results in increased activity of protein:
- Casp3 (PMID 17760861)
- Gls (PMID 22223486)
- Gpt (PMID 22269903)

Methylmercuric chloride results in increased cleavage of protein:
- Casp3, Casp9 (PMID 35678294)
- Ccne1 (PMID 17760861)

Methylmercuric chloride results in decreased methylation of promoter:
- Cdkn2a (PMID 19636072)
- Mmp9 (PMID 28526320)

Methylmercuric chloride affects the localization of protein:
- Fyn (PMID 28736149)
- Nfe2l2 (PMID 20421342)

Methylmercuric chloride affects the secretion of protein:
- Gnrh1, Lhb (PMID 16406600)

Methylmercuric chloride results in increased expression of protein modified form:
- Casp3 (PMID 28821999)

Methylmercuric chloride results in decreased expression of protein modified form:
- Pten (PMID 28821999)

Interactions in context:
- [Hydrocarbons, Chlorinated co-treated with Polychlorinated Biphenyls co-treated with methylmercuric chloride co-treated with Dibenzofurans, Polychlorinated co-treated with Polychlorinated Dibenzodioxins] results in decreased expression of A2M mRNA (PMID 30744511)
- [Hydrocarbons, Chlorinated co-treated with Polychlorinated Biphenyls co-treated with methylmercuric chloride] results in decreased expression of A2M mRNA (PMID 30744511)
- [Hydrocarbons, Chlorinated co-treated with Polychlorinated Biphenyls co-treated with methylmercuric chloride co-treated with Dibenzofurans, Polychlorinated co-treated with Polychlorinated Dibenzodioxins] results in decreased expression of ABCA8A mRNA (PMID 30744511)
- [Hydrocarbons, Chlorinated co-treated with Polychlorinated Biphenyls co-treated with methylmercuric chloride] results in decreased expression of ABCG5 mRNA (PMID 30744511)
- sodium bisulfide inhibits the reaction [methylmercuric chloride results in decreased activity of ACHE protein] (PMID 28027877)
- [Hydrocarbons, Chlorinated co-treated with Polychlorinated Biphenyls co-treated with methylmercuric chloride] results in decreased expression of ACSM3 mRNA (PMID 30744511)
- 1,2-bis(2-aminophenoxy)ethane N,N,N',N'-tetraacetic acid acetoxymethyl ester inhibits the reaction [methylmercuric chloride results in increased expression of AIFM1 protein] (PMID 35678294)
- [Hydrocarbons, Chlorinated co-treated with Polychlorinated Biphenyls co-treated with methylmercuric chloride co-treated with Dibenzofurans, Polychlorinated co-treated with Polychlorinated Dibenzodioxins] results in increased expression of AKAP5 mRNA (PMID 30744511)
- [Hydrocarbons, Chlorinated co-treated with Polychlorinated Biphenyls co-treated with methylmercuric chloride] results in decreased expression of AKR1C1 mRNA (PMID 30744511)
- [Hydrocarbons, Chlorinated co-treated with Polychlorinated Biphenyls co-treated with methylmercuric chloride co-treated with Dibenzofurans, Polychlorinated co-treated with Polychlorinated Dibenzodioxins] results in decreased expression of AKR1C12 mRNA (PMID 30744511)
- [Hydrocarbons, Chlorinated co-treated with Polychlorinated Biphenyls co-treated with methylmercuric chloride] results in decreased expression of AKR1C12 mRNA (PMID 30744511)
- [Hydrocarbons, Chlorinated co-treated with Polychlorinated Biphenyls co-treated with methylmercuric chloride] results in decreased expression of AKR1C2 mRNA (PMID 30744511)
- [Hydrocarbons, Chlorinated co-treated with Polychlorinated Biphenyls co-treated with methylmercuric chloride] results in increased expression of AKR1C3L1 mRNA (PMID 30744511)
- [Hydrocarbons, Chlorinated co-treated with Polychlorinated Biphenyls co-treated with methylmercuric chloride co-treated with Dibenzofurans, Polychlorinated co-treated with Polychlorinated Dibenzodioxins] results in increased expression of AKR7A3 mRNA (PMID 30744511)
- [Hydrocarbons, Chlorinated co-treated with Polychlorinated Biphenyls co-treated with methylmercuric chloride] results in increased expression of ALAS1 mRNA (PMID 30744511)
- [Hydrocarbons, Chlorinated co-treated with Polychlorinated Biphenyls co-treated with methylmercuric chloride co-treated with Dibenzofurans, Polychlorinated co-treated with Polychlorinated Dibenzodioxins] results in increased expression of ALDH1A1 mRNA (PMID 30744511)
- [Hydrocarbons, Chlorinated co-treated with Polychlorinated Biphenyls co-treated with methylmercuric chloride] results in increased expression of ALDH1A1 mRNA (PMID 30744511)
- [Hydrocarbons, Chlorinated co-treated with Polychlorinated Biphenyls co-treated with methylmercuric chloride co-treated with Dibenzofurans, Polychlorinated co-treated with Polychlorinated Dibenzodioxins] results in increased expression of ALDH1A7 mRNA (PMID 30744511)
- [Hydrocarbons, Chlorinated co-treated with Polychlorinated Biphenyls co-treated with methylmercuric chloride] results in increased expression of ALDH1A7 mRNA (PMID 30744511)
- [Hydrocarbons, Chlorinated co-treated with Polychlorinated Biphenyls co-treated with methylmercuric chloride] results in decreased expression of ALDH1B1 mRNA (PMID 30744511)
- [Hydrocarbons, Chlorinated co-treated with Polychlorinated Biphenyls co-treated with methylmercuric chloride co-treated with Dibenzofurans, Polychlorinated co-treated with Polychlorinated Dibenzodioxins] results in increased expression of AOX1 mRNA (PMID 30744511)
- [Hydrocarbons, Chlorinated co-treated with Polychlorinated Biphenyls co-treated with methylmercuric chloride] results in increased expression of APOA2 mRNA (PMID 30744511)
- [Hydrocarbons, Chlorinated co-treated with Polychlorinated Biphenyls co-treated with methylmercuric chloride co-treated with Dibenzofurans, Polychlorinated co-treated with Polychlorinated Dibenzodioxins] results in increased expression of ARHGEF19 mRNA (PMID 30744511)
- [Hydrocarbons, Chlorinated co-treated with Polychlorinated Biphenyls co-treated with methylmercuric chloride] results in decreased expression of ATP13A3 mRNA (PMID 30744511)
- 1,2-bis(2-aminophenoxy)ethane N,N,N',N'-tetraacetic acid acetoxymethyl ester inhibits the reaction [methylmercuric chloride results in increased expression of BAX protein] (PMID 35678294)
- Thioctic Acid inhibits the reaction [methylmercuric chloride results in increased expression of BAX mRNA] (PMID 32061141)
- Thioctic Acid inhibits the reaction [methylmercuric chloride results in increased expression of BAX protein] (PMID 32061141)
- 1,2-bis(2-aminophenoxy)ethane N,N,N',N'-tetraacetic acid acetoxymethyl ester inhibits the reaction [methylmercuric chloride results in decreased expression of BCL2 protein] (PMID 35678294)
- Thioctic Acid inhibits the reaction [methylmercuric chloride results in decreased expression of BCL2 mRNA] (PMID 32061141)
- Thioctic Acid inhibits the reaction [methylmercuric chloride results in decreased expression of BCL2 protein] (PMID 32061141)
- BDNF protein affects the susceptibility to methylmercuric chloride (PMID 38323385)
- [BDNF protein affects the susceptibility to methylmercuric chloride] which results in increased phosphorylation of MAPK1 protein (PMID 38323385)
- [BDNF protein affects the susceptibility to methylmercuric chloride] which results in increased phosphorylation of MAPK3 protein (PMID 38323385)
- fisetin inhibits the reaction [methylmercuric chloride results in decreased expression of BDNF protein] (PMID 30890323)
- methylmercuric chloride promotes the reaction [HDAC4 protein binds to BDNF promoter] (PMID 29522201)
- MIR206 inhibits the reaction [methylmercuric chloride promotes the reaction [HDAC4 protein binds to BDNF promoter]] (PMID 29522201)
- MIR206 inhibits the reaction [methylmercuric chloride results in decreased expression of BDNF mRNA] (PMID 29522201)
- MIR206 inhibits the reaction [methylmercuric chloride results in decreased expression of BDNF protein] (PMID 29522201)
- [Hydrocarbons, Chlorinated co-treated with Polychlorinated Biphenyls co-treated with methylmercuric chloride] results in decreased expression of BHLHA15 mRNA (PMID 30744511)
- [Hydrocarbons, Chlorinated co-treated with Polychlorinated Biphenyls co-treated with methylmercuric chloride] results in increased expression of C6 mRNA (PMID 30744511)
- [Hydrocarbons, Chlorinated co-treated with Polychlorinated Biphenyls co-treated with methylmercuric chloride] results in increased expression of CASP12 mRNA (PMID 30744511)
- 1,2-bis(2-aminophenoxy)ethane N,N,N',N'-tetraacetic acid acetoxymethyl ester inhibits the reaction [methylmercuric chloride results in increased cleavage of CASP3 protein] (PMID 35678294)
- naringenin inhibits the reaction [methylmercuric chloride results in increased expression of CASP3 protein] (PMID 38308452)
- Thioctic Acid inhibits the reaction [methylmercuric chloride results in increased expression of CASP3 mRNA] (PMID 32061141)
- Thioctic Acid inhibits the reaction [methylmercuric chloride results in increased expression of CASP3 protein] (PMID 32061141)
- 1,2-bis(2-aminophenoxy)ethane N,N,N',N'-tetraacetic acid acetoxymethyl ester inhibits the reaction [methylmercuric chloride results in increased cleavage of CASP9 protein] (PMID 35678294)
- alpha-Linolenic Acid inhibits the reaction [methylmercuric chloride results in decreased activity of CAT protein] (PMID 22269903)
- Bee Venoms inhibits the reaction [methylmercuric chloride results in decreased expression of CAT protein] (PMID 34062221)
- Curcumin inhibits the reaction [methylmercuric chloride results in decreased activity of CAT protein] (PMID 31330227)
- eleostearic acid inhibits the reaction [methylmercuric chloride results in decreased activity of CAT protein] (PMID 22269903)
- [Hydrocarbons, Chlorinated co-treated with Polychlorinated Biphenyls co-treated with methylmercuric chloride] results in increased expression of CAV1 mRNA (PMID 30744511)
- [Hydrocarbons, Chlorinated co-treated with Polychlorinated Biphenyls co-treated with methylmercuric chloride co-treated with Dibenzofurans, Polychlorinated co-treated with Polychlorinated Dibenzodioxins] results in increased expression of CCL5 mRNA (PMID 30744511)
- [Hydrocarbons, Chlorinated co-treated with Polychlorinated Biphenyls co-treated with methylmercuric chloride co-treated with Dibenzofurans, Polychlorinated co-treated with Polychlorinated Dibenzodioxins] results in increased expression of CEACAM10 mRNA (PMID 30744511)
- [Hydrocarbons, Chlorinated co-treated with Polychlorinated Biphenyls co-treated with methylmercuric chloride] results in increased expression of CEACAM10 mRNA (PMID 30744511)
- [Hydrocarbons, Chlorinated co-treated with Polychlorinated Biphenyls co-treated with methylmercuric chloride] results in increased expression of CES1C mRNA (PMID 30744511)
- [Hydrocarbons, Chlorinated co-treated with Polychlorinated Biphenyls co-treated with methylmercuric chloride co-treated with Dibenzofurans, Polychlorinated co-treated with Polychlorinated Dibenzodioxins] results in increased expression of CES1F mRNA (PMID 30744511)
- [Hydrocarbons, Chlorinated co-treated with Polychlorinated Biphenyls co-treated with methylmercuric chloride co-treated with Dibenzofurans, Polychlorinated co-treated with Polychlorinated Dibenzodioxins] results in decreased expression of CES2A mRNA (PMID 30744511)
- [Hydrocarbons, Chlorinated co-treated with Polychlorinated Biphenyls co-treated with methylmercuric chloride] results in increased expression of CES2A mRNA (PMID 30744511)
- [Hydrocarbons, Chlorinated co-treated with Polychlorinated Biphenyls co-treated with methylmercuric chloride] results in increased expression of CES2J mRNA (PMID 30744511)
- [Hydrocarbons, Chlorinated co-treated with Polychlorinated Biphenyls co-treated with methylmercuric chloride] results in increased expression of CESL1 mRNA (PMID 30744511)
- [Hydrocarbons, Chlorinated co-treated with Polychlorinated Biphenyls co-treated with methylmercuric chloride] results in decreased expression of CIDEA mRNA (PMID 30744511)
- Bee Venoms inhibits the reaction [methylmercuric chloride results in decreased expression of CLDN5 mRNA] (PMID 34062221)
- [Hydrocarbons, Chlorinated co-treated with Polychlorinated Biphenyls co-treated with methylmercuric chloride co-treated with Dibenzofurans, Polychlorinated co-treated with Polychlorinated Dibenzodioxins] results in increased expression of CPB1 mRNA (PMID 30744511)
- fisetin inhibits the reaction [methylmercuric chloride results in decreased expression of CPLX2 mRNA] (PMID 30890323)
- Acetylcysteine inhibits the reaction [methylmercuric chloride results in increased phosphorylation of CREB1 protein] (PMID 36813253)
- methylmercuric chloride results in decreased expression of and results in increased phosphorylation of CREB1 protein (PMID 36813253)
- Thioctic Acid inhibits the reaction [methylmercuric chloride results in increased phosphorylation of CREB1 protein] (PMID 32061141)
- [Hydrocarbons, Chlorinated co-treated with Polychlorinated Biphenyls co-treated with methylmercuric chloride] results in decreased expression of CTNNAL1 mRNA (PMID 30744511)
- [Hydrocarbons, Chlorinated co-treated with Polychlorinated Biphenyls co-treated with methylmercuric chloride co-treated with Dibenzofurans, Polychlorinated co-treated with Polychlorinated Dibenzodioxins] results in increased expression of CTRB1 mRNA (PMID 30744511)
- [Hydrocarbons, Chlorinated co-treated with Polychlorinated Biphenyls co-treated with methylmercuric chloride] results in decreased expression of CYP17A1 mRNA (PMID 30744511)
- [Hydrocarbons, Chlorinated co-treated with Polychlorinated Biphenyls co-treated with methylmercuric chloride co-treated with Dibenzofurans, Polychlorinated co-treated with Polychlorinated Dibenzodioxins] results in increased expression of CYP1A1 mRNA (PMID 30744511)
- [Hydrocarbons, Chlorinated co-treated with Polychlorinated Biphenyls co-treated with methylmercuric chloride] results in increased expression of CYP1A1 mRNA (PMID 30744511)
- [Hydrocarbons, Chlorinated co-treated with Polychlorinated Biphenyls co-treated with methylmercuric chloride] results in increased expression of CYP1A2 mRNA (PMID 30744511)
- [Hydrocarbons, Chlorinated co-treated with Polychlorinated Biphenyls co-treated with methylmercuric chloride] results in increased expression of CYP2A1 mRNA (PMID 30744511)
- [Hydrocarbons, Chlorinated co-treated with Polychlorinated Biphenyls co-treated with methylmercuric chloride co-treated with Dibenzofurans, Polychlorinated co-treated with Polychlorinated Dibenzodioxins] results in increased expression of CYP2A3 mRNA (PMID 30744511)
- [Hydrocarbons, Chlorinated co-treated with Polychlorinated Biphenyls co-treated with methylmercuric chloride] results in increased expression of CYP2A3 mRNA (PMID 30744511)
- [Hydrocarbons, Chlorinated co-treated with Polychlorinated Biphenyls co-treated with methylmercuric chloride co-treated with Dibenzofurans, Polychlorinated co-treated with Polychlorinated Dibenzodioxins] results in increased expression of CYP2B2 mRNA (PMID 30744511)
- [Hydrocarbons, Chlorinated co-treated with Polychlorinated Biphenyls co-treated with methylmercuric chloride] results in increased expression of CYP2B2 mRNA (PMID 30744511)
- [Hydrocarbons, Chlorinated co-treated with Polychlorinated Biphenyls co-treated with methylmercuric chloride co-treated with Dibenzofurans, Polychlorinated co-treated with Polychlorinated Dibenzodioxins] results in increased expression of CYP2C12 mRNA (PMID 30744511)
- [Hydrocarbons, Chlorinated co-treated with Polychlorinated Biphenyls co-treated with methylmercuric chloride] results in increased expression of CYP2C37 mRNA (PMID 30744511)
- [Hydrocarbons, Chlorinated co-treated with Polychlorinated Biphenyls co-treated with methylmercuric chloride] results in increased expression of CYP2C6 mRNA (PMID 30744511)
- [Hydrocarbons, Chlorinated co-treated with Polychlorinated Biphenyls co-treated with methylmercuric chloride co-treated with Dibenzofurans, Polychlorinated co-treated with Polychlorinated Dibenzodioxins] results in increased expression of CYP2C7 mRNA (PMID 30744511)
- [Hydrocarbons, Chlorinated co-treated with Polychlorinated Biphenyls co-treated with methylmercuric chloride] results in increased expression of CYP2C7 mRNA (PMID 30744511)
- [Hydrocarbons, Chlorinated co-treated with Polychlorinated Biphenyls co-treated with methylmercuric chloride] results in increased expression of CYP3A23-3A1 mRNA (PMID 30744511)
- [Hydrocarbons, Chlorinated co-treated with Polychlorinated Biphenyls co-treated with methylmercuric chloride] results in increased expression of CYP4A2 mRNA (PMID 30744511)
- [Hydrocarbons, Chlorinated co-treated with Polychlorinated Biphenyls co-treated with methylmercuric chloride co-treated with Dibenzofurans, Polychlorinated co-treated with Polychlorinated Dibenzodioxins] results in increased expression of DBP mRNA (PMID 30744511)
- [Hydrocarbons, Chlorinated co-treated with Polychlorinated Biphenyls co-treated with methylmercuric chloride] results in increased expression of DCN mRNA (PMID 30744511)
- fisetin inhibits the reaction [methylmercuric chloride results in decreased expression of DDN mRNA] (PMID 30890323)
- [Hydrocarbons, Chlorinated co-treated with Polychlorinated Biphenyls co-treated with methylmercuric chloride] results in decreased expression of DEFA10 mRNA (PMID 30744511)
- [Hydrocarbons, Chlorinated co-treated with Polychlorinated Biphenyls co-treated with methylmercuric chloride] results in decreased expression of DUSP26 mRNA (PMID 30744511)
- [Hydrocarbons, Chlorinated co-treated with Polychlorinated Biphenyls co-treated with methylmercuric chloride] results in increased expression of EFEMP1 mRNA (PMID 30744511)
- [Hydrocarbons, Chlorinated co-treated with Polychlorinated Biphenyls co-treated with methylmercuric chloride] results in increased expression of EFNA1 mRNA (PMID 30744511)
- [Hydrocarbons, Chlorinated co-treated with Polychlorinated Biphenyls co-treated with methylmercuric chloride] results in decreased expression of EIF4EBP3 mRNA (PMID 30744511)
- [Hydrocarbons, Chlorinated co-treated with Polychlorinated Biphenyls co-treated with methylmercuric chloride] results in increased expression of ENTPD5 mRNA (PMID 30744511)
- [Hydrocarbons, Chlorinated co-treated with Polychlorinated Biphenyls co-treated with methylmercuric chloride co-treated with Dibenzofurans, Polychlorinated co-treated with Polychlorinated Dibenzodioxins] results in increased expression of EPHX1 mRNA (PMID 30744511)
- [Hydrocarbons, Chlorinated co-treated with Polychlorinated Biphenyls co-treated with methylmercuric chloride] results in increased expression of EPHX1 mRNA (PMID 30744511)
- 2-Methoxyestradiol promotes the reaction [methylmercuric chloride results in decreased expression of EPO protein] (PMID 31850806)
- benzyloxycarbonylleucyl-leucyl-leucine aldehyde inhibits the reaction [methylmercuric chloride results in decreased expression of EPO protein] (PMID 31850806)
- cobaltous chloride inhibits the reaction [methylmercuric chloride results in decreased expression of EPO protein] (PMID 31850806)
- protocatechuic acid inhibits the reaction [methylmercuric chloride results in decreased expression of EPO protein] (PMID 31850806)
- [Hydrocarbons, Chlorinated co-treated with Polychlorinated Biphenyls co-treated with methylmercuric chloride] results in increased expression of ESM1 mRNA (PMID 30744511)
- methylmercuric chloride inhibits the reaction [ETV4 protein binds to MMP9 promoter] (PMID 28526320)
- fisetin inhibits the reaction [methylmercuric chloride results in decreased expression of EXOC8 mRNA] (PMID 30890323)
- [Hydrocarbons, Chlorinated co-treated with Polychlorinated Biphenyls co-treated with methylmercuric chloride] results in decreased expression of F9 mRNA (PMID 30744511)
- [Hydrocarbons, Chlorinated co-treated with Polychlorinated Biphenyls co-treated with methylmercuric chloride] results in increased expression of FABP4 mRNA (PMID 30744511)
- [Hydrocarbons, Chlorinated co-treated with Polychlorinated Biphenyls co-treated with methylmercuric chloride] results in decreased expression of FAM111A mRNA (PMID 30744511)
- [Hydrocarbons, Chlorinated co-treated with Polychlorinated Biphenyls co-treated with methylmercuric chloride] results in increased expression of FGF21 mRNA (PMID 30744511)
- Acetylcysteine inhibits the reaction [methylmercuric chloride results in increased expression of and results in increased phosphorylation of FOS protein] (PMID 36813253)
- methylmercuric chloride results in increased expression of and results in increased phosphorylation of FOS protein (PMID 36813253)
- [Hydrocarbons, Chlorinated co-treated with Polychlorinated Biphenyls co-treated with methylmercuric chloride] results in increased expression of FRZB mRNA (PMID 30744511)
- Bicuculline inhibits the reaction [methylmercuric chloride promotes the reaction [gamma-Aminobutyric Acid results in increased activity of [GABRA1 protein binds to GABRB2 protein binds to GABRG2 protein]]] (PMID 27720918)
- methylmercuric chloride promotes the reaction [gamma-Aminobutyric Acid results in increased activity of [GABRA1 protein binds to GABRB2 protein binds to GABRG2 protein]] (PMID 27720918)
